Entner-Doudoroff pathway
Bacteria and Archaea, COG database 2024

Orthologous groups:
- Eda: 2-keto-3-deoxy-6-phosphogluconate aldolase (COG0800; category carbohydrate transport and metabolism; PDB 2V81)
